Necroptosis signaling pathway
Exploring beyond Common Cell Death Pathways in Oral Cancer: A Systematic Review. Leonardo de Oliveira Siquara da Rocha, et al. Biology (Basel). 2024 Feb;13(2). PMC10886582, F4

Necroptosis signaling pathway. The binding of tumor necrosis factor (TNF) induces the formation of the membrane-associated complex I, composed of TNF receptor-associated death domain (TRADD), TNF receptor-associated factor 2 (TRAF2), cellular inhibitor of apoptosis protein 1 and 2 (cIAP1/2), receptor-interacting serine/threonine kinase 1 (RIPK1), and LUBAC, an E3 ubiquitin ligase. cIAP1/2 and LUBAC induce the polyubiquitination of RIPK1, recruiting the IκB kinase (IkappaB kinase) complex (IKKa, IKKB, and NEMO) and TGF-β-activated kinase 1 (TAK1) complex (TAK1, TAB1, and TAB2). These two complexes can eventually lead to the activation of the NF-κB pathway and cell survival. A20CYLD promotes the deubiquitination of RIPK1, inducing the dissociation of TRADD and RIPK1 from TNFR1 and leading to the formation of complex IIa or complex IIb. Complex IIa, consisting of TRADD and Fas-associated protein with death domain (FADD), activates caspase-8 and induces apoptosis through cleavage. Inhibition of RIPK1 ubiquitination results in the induction of complex IIb, composed of RIPK1, FADD and caspase-8. When caspase-8 is inhibited (in either complex IIa or IIb), RIPK1 and RIPK3 form necrosome complexes, activating MLKL through a phosphorylation cascade. Phosphorylated MLKL undergoes oligomerization and migrates to the membrane, which induces necroptosis by membrane rupture or regulating ion flow. [Image was created using Biorender.com (accessed on 16 November 2023)]

Text mining of the figure suggests these Homo sapiens genes: RIPK1, TRADD, FADD, TRAF2, CYLD, TAB1, TAB2, RIPK3, MLKL
